NAD+ + (R)-Lactic acid = NADH + Pyruvic acid ( Glycolysis and Gluconeogenesis )

Organism: Homo sapiens
Source: INOH (Pathway Commons 12) MI0025748

Steps:

Step 1: Oxidation/reduction
Reaction: NADH + Pyruvic acid <=> (R)-Lactic acid + NAD+
Compartment: cell
Catalysed by: LDHD

Genes (1): LDHD